Citric Acid Cycle in Escherichia coli str. K-12 substr. MG1655
Subsystem of iAF1260, a genome-scale metabolic model of Escherichia coli str. K-12 substr. MG1655. It holds 13 reactions and 22 genes.

reaction | equation | compartment | EC | gene rule | PMID
FRD3: Fumarate reductase | 2-Demethylmenaquinol 8 + Fumarate → 2-Demethylmenaquinone 8 + Succinate | cytosol | 1.3.99.1 | frdA [b4154] and frdB [b4153] and frdD [b4151] and frdC [b4152] | -
SUCOAS: Succinyl-CoA synthetase (ADP-forming) | ATP + Coenzyme A + Succinate ⇌ ADP + Phosphate + Succinyl-CoA | cytosol | 6.2.1.5 | sucD [b0729] and sucC [b0728] | -
FUM: Fumarase | Fumarate + H2O ⇌ L-Malate | cytosol | 4.2.1.2 | fumA [b1612] or fumC [b1611] or fumB [b4122] | -
MDH: Malate dehydrogenase | L-Malate + Nicotinamide adenine dinucleotide ⇌ H+ + Nicotinamide adenine dinucleotide - reduced + Oxaloacetate | cytosol | 1.1.1.37, 1.1.1.299 | mdh [b3236] | -
CS: Citrate synthase | Acetyl-CoA + H2O + Oxaloacetate → Citrate + Coenzyme A + H+ | cytosol | 2.3.3.16, 2.3.3.1, 2.3.3.3 | gltA [b0720] | -
ACONTa: Aconitase (half-reaction A, Citrate hydro-lyase) | Citrate ⇌ Cis-Aconitate + H2O | cytosol | 4.2.1.3 | acnB [b0118] or acnA [b1276] | -
ACONTb: Aconitase (half-reaction B, Isocitrate hydro-lyase) | Cis-Aconitate + H2O ⇌ Isocitrate | cytosol | 4.2.1.3 | acnA [b1276] or acnB [b0118] | -
ICDHyr: Isocitrate dehydrogenase (NADP) | Isocitrate + Nicotinamide adenine dinucleotide phosphate ⇌ 2-Oxoglutarate + CO2 + Nicotinamide adenine dinucleotide phosphate - reduced | cytosol | 1.1.1.42 | icd [b1136] | -
AKGDH: 2-Oxogluterate dehydrogenase | 2-Oxoglutarate + Coenzyme A + Nicotinamide adenine dinucleotide → CO2 + Nicotinamide adenine dinucleotide - reduced + Succinyl-CoA | cytosol | 1.2.1.52, 2.3.1.61, 1.8.1.4, 1.2.4.2 | sucA [b0726] and lpd [b0116] and sucB [b0727] | -
CITL: Citrate lyase | Citrate → Acetate + Oxaloacetate | cytosol | 4.1.3.6 | citX [b0614] and (citF [b0615] and citD [b0617] and citE [b0616]) | -
MDH2: Malate dehydrogenase (ubiquinone 8 as acceptor) | L-Malate + Ubiquinone-8 → Oxaloacetate + Ubiquinol-8 | cytosol | - | mqo [b2210] | -
MDH3: Malate dehydrogenase (menaquinone 8 as acceptor) | L-Malate + Menaquinone 8 → Menaquinol 8 + Oxaloacetate | cytosol | - | mqo [b2210] | -
FRD2: Fumarate reductase | Fumarate + Menaquinol 8 → Menaquinone 8 + Succinate | cytosol | - | frdA [b4154] and frdD [b4151] and frdB [b4153] and frdC [b4152] | -

Genes: acnB, acnA, sucA, lpd, sucB, citX, citF, citD, citE, gltA, frdA, frdD, frdB, frdC, fumA, fumC, fumB, icd, mdh, mqo, sucD, sucC